7 reactions in ModelSEED biochemistry, ordered through shared intermediates.

1. 4-Carboxymethyl-4-methylbut-2-en-1,4-olide methylmutase (rxn03109): 4-Methylmuconolactone => 3-Methylmuconolactone. EC 5.4.99.14
2. 3-methyl-5-oxo-2,5-dihydrofuran-2-acetate delta3-delat2-isomerase (rxn16087): 3-Methylmuconolactone => H+ + 4-Methyl-3-oxoadipate-enol-lactone. EC 5.3.3.-, 5.3.3.4, 5.5.1.-
3. 4-Methylcatechol:oxygen 1,2-oxidoreductase(decyclizing) (rxn03611): O2 + 4-Methylcatechol => 2 H+ + 3-Methyl-cis,cis-muconate. EC 1.13.11.1
4. 4-Methylmuconolactone lyase (decyclizing) (rxn03612): 4-Methylmuconolactone <=> H+ + 3-Methyl-cis,cis-muconate. EC 5.5.1.1, 5.5.1.7
5. R09226 (rxn16088): 4-Methyl-3-oxoadipate => H2O + 4-Methyl-3-oxoadipate-enol-lactone. EC 3.1.1.-, 3.1.1.24
6. RXN-10085.c (rxn20844): Succinyl-CoA + 4-Methyl-3-oxoadipate <=> Succinate + 4-methyl-3-ketoadipyl-CoA. EC 2.8.3.6; dG'0 2.8 +/- 1.5 kcal/mol (dGPredictor)
7. RXN-10086.c (rxn20845): Acetyl-CoA + (2S)-Methylsuccinyl-CoA <=> CoA + 4-methyl-3-ketoadipyl-CoA. EC 2.3.1.174; dG'0 7.4 +/- 0.4 kcal/mol (eQuilibrator)

These steps belong to the MetaCyc pathway 4-methylcatechol degradation (ortho cleavage).
Classes: Aromatic Compound Degradation; Degradation/Utilization/Assimilation